Organism: Homo sapiens
Source: CollecTRI2
Regulator class: other regulator or complex
Content: signed links from curated resources and from text mining of abstracts (ExTRI2); counts in brackets are statements of an increase or a decrease

Repressed targets (3):
- EGFR (epidermal growth factor receptor): GOA; PMID 24854121
- OCLN (occludin): GOA; PMID 24854121
- TJP1 (tight junction protein 1): GOA; PMID 24854121

Regulator: SH3GL2 (SH3 domain containing GRB2 like 2, endophilin A1)
